Ortholog: exportin-T
KEGG ortholog K14288
Symbol: XPOT

Pathways
Nucleocytoplasmic transport (map03013)

Functional classification
KEGG Orthology (KO) > Brite Hierarchies > Protein families: genetic information processing > Transfer RNA biogenesis
Transfer RNA biogenesis > Eukaryotic type > tRNA transport factors > tRNA export factors

Genes in model organisms
Homo sapiens (human): XPOT
Mus musculus (house mouse): Xpot
Caenorhabditis elegans (nematode): xpo-3
Saccharomyces cerevisiae (budding yeast): LOS1
Arabidopsis thaliana (thale cress): PSD
Rattus norvegicus (rat): Xpot
Danio rerio (zebrafish): xpot
Schizosaccharomyces pombe (fission yeast): los1
Oryza sativa japonica (Japanese rice): 4343885

References
Arts GJ et al. The role of exportin-t in selective nuclear export of mature tRNAs. EMBO J 17:7430-41 (1998) PMID:9857198
Hellmuth K et al. Yeast Los1p has properties of an exportin-like nucleocytoplasmic transport factor for tRNA. Mol Cell Biol 18:6374-86 (1998) PMID:9774653
